Source: MetaCyc pathway diagram

Processes:
1. lotaustralin + H2O => (2R)-2-hydroxy-2-methylbutanenitrile + D-glucopyranose
   catalysed by: lotaustralin beta-glucosidase; β-glucosidase (linamarase subunit I, linamarase subunit II) (inhibited by D-glucono-1,5-lactone); β-glucosidase
2. (2R)-2-hydroxy-2-methylbutanenitrile => butan-2-one + hydrogen cyanide
   catalysed by: aliphatic (R)-hydroxynitrile lyase; (S)-hydroxynitrile lyase

This is the pathway lotaustralin degradation

Identifier: PWY-6002
